# Protein SST2 (SST2, YLR452C, UniProt P11972)

Organism: Saccharomyces cerevisiae S288C
General function: signal transduction
Specific function: Desensitization to alpha-factor pheromone. Is involved in regulating the signaling pathway for responding to mating pheromone.

## Gene Ontology
Function: intracellular signal transduction; negative regulation of signal transduction; signal transduction; cytoplasm; plasma membrane; GTPase activator activity; adaptation of signaling pathway by response to pheromone involved in conjugation with cellular fusion